MNXR113373: R09982

Reaction: (Z)-3-aminoacrylate (MNXM162288) = (Z)-3-aminoperacrylic acid (MNXM3415)
Not balanced or not checked.
Compounds:
- (Z)-3-aminoacrylate (MNXM162288; chebi:59894), C3H4NO2, charge -1, SMILES N/C=C\C(=O)[O-]
- (Z)-3-aminoperacrylic acid (MNXM3415; chebi:59892), C3H5NO3, charge 0, SMILES N/C=C\C(=O)OO

The same reaction in each source database:
- KEGG R09982: (Z)-3-Peroxyaminoacrylate <=> Aminoacrylate
- ModelSEED rxn16828 (R09982): (Z)-3-Peroxyaminoacrylate = Aminoacrylate
